Curated chemical-gene interactions, Comparative Toxicogenomics Database
Organism: Mesocricetus auratus

Interactions in context:
- the compound promotes the reaction [CACNA1D protein results in increased transport of Barium] (PMID 11435619)

Compound: Enkephalin, Ala(2)-MePhe(4)-Gly(5)- (MeSH D020875)
